Type: synthetic organic

Targets:
TRPC3 [TRPC3] (channel blocker, antagonist; pIC50 7.1; human; PMID 23886683)
TRPC6 [TRPC6] (channel blocker, antagonist; pIC50 6.4; human; PMID 23886683)

Ligand: GSK417651A